Pathway figure: Signaling pathways underlying the cooperative relationship between stearic acid and TNFA for MIP-1A/CCL3 production
Paper: Stearic Acid and TNF-α Co-Operatively Potentiate MIP-1α Production in Monocytic Cells via MyD88 Independent TLR4/TBK/IRF3 Signaling Pathway. Shihab Kochumon, et al. Biomedicines. 2020 Oct;8(10):403. PMC7600458, F8
Candidate Homo sapiens genes, from OCR of the figure and alias matching: IRF3, TLR4, XPA, MYD88, IRAK1, IRAK4, TRADD, TRAF6
Candidate Mus musculus genes, from OCR of the figure and alias matching: Irf3, Tlr4, Xpa, Myd88, Irak1, Irak4, Tradd, Rip, Traf6

Caption: Schematic illustration of signaling pathways underlying the cooperative relationship between stearic acid and TNF-α for MIP-1α/CCL3 production. Blocking TLR4/IRF3 signaling pathways significantly suppress the cooperative production of MIP-1α/CCL3 by stearic acid/TNF-α. TLR: Toll like receptor; TNF-α: Tumor necrosis factor α; MyD88: Myeloid differentiation factor 88; IRAK: Interleukin-1 receptor-associated kinase; TRIF: TIR domain–containing adapter-inducing IFN-β; IRF3: Interferon regulatory factor-3; TBK: TANK-binding kinase 1; TRAM: Toll-receptor-associated molecule; TRAF6: tumor-necrosis factor receptor-associated factor 6: IKK-Iκ-B kinase; NF-kB: Nuclear factor-κB; TRADD: Tumor necrosis factor receptor 1-associated death domain protein; RIP: receptor-interacting protein; NEMO: NF-kappa-B essential modulator. BioRender.com was used for .
